Transcription factor: NME2 (NME/NM23 nucleoside diphosphate kinase 2)
Species: Homo sapiens
Database: HTRIdb
Content: experimentally verified transcription factor binding to human genes, grouped by technique and paper

Chromatin Immunoprecipitation, PMID 19033359 (1):
MYC
